# D-Glutamate
KEGG compound C00217
Also called: D-Glutamic acid; D-Glutaminic acid; D-2-Aminoglutaric acid

## Properties
- Formula: C5H9NO4
- Exact mass: 147.0532
- Mol weight: 147.13

## Reactions
- L-Glutamate <=> D-Glutamate (R00260, EC 5.1.1.3)
- D-Glutamate + H2O + Oxygen <=> 2-Oxoglutarate + Ammonia + Hydrogen peroxide (R00279, EC 1.4.3.15, 1.4.3.7)
- D-Alanine + 2-Oxoglutarate <=> Pyruvate + D-Glutamate (R01148, EC 2.6.1.21)
- D-Glutamate + Peptide <=> D-Glutamyl-peptide (R01578)
- D-Glutamine + H2O <=> D-Glutamate + Ammonia (R01579, EC 3.5.1.2, 3.5.1.35)
- Pyridoxamine phosphate + 2-Oxoglutarate <=> Pyridoxal phosphate + D-Glutamate (R01580, EC 2.6.1.54)
- N-Acyl-D-glutamate + H2O <=> Carboxylate + D-Glutamate (R01581, EC 3.5.1.82)
- D-Phenylalanine + 2-Oxoglutarate <=> Phenylpyruvate + D-Glutamate (R01582, EC 2.6.1.21)
- D-Glutamate <=> 5-Oxo-D-proline + H2O (R01583, EC 4.2.1.48)
- ATP + UDP-N-acetylmuramoyl-L-alanine + D-Glutamate <=> ADP + Orthophosphate + UDP-N-acetylmuramoyl-L-alanyl-D-glutamate (R02783, EC 6.3.2.9)
- Cephalosporin C + 2-Oxoglutarate <=> (7R)-7-(5-Carboxy-5-oxopentanoyl)aminocephalosporinate + D-Glutamate (R03063, EC 2.6.1.74)
- Pyridoxamine + 2-Oxoglutarate <=> Pyridoxal + D-Glutamate (R05839, EC 2.6.1.54)
- D-Glutamate + Acetyl-CoA <=> N-Acetyl-D-glutamate + CoA (R13096, EC 2.3.1.-)

## Pathways
- D-Amino acid metabolism (map00470)
- Metabolic pathways (map01100)

## Classification
- Compounds with biological roles > Peptides > Amino acids > Other amino acids

## Cross-references
- CAS: 6893-26-1
- PubChem: 3517
- KNApSAcK: C00019577
- PDB-CCD: DGL[PDBj] FGA[PDBj]
- NIKKAJI: J9.214B
